Yohimbine
Periplaneta americana, Comparative Toxicogenomics Database, MeSH D015016

Interactions in context:
- anethole inhibits the reaction [OAMB protein binds to Yohimbine] (PMID 15986384)
- cinnamyl alcohol inhibits the reaction [OAMB protein binds to Yohimbine] (PMID 15986384)
- Eugenol inhibits the reaction [OAMB protein binds to Yohimbine] (PMID 15986384)
- OAMB protein binds to Yohimbine (PMID 15986384)
